Gambiertoxin 4b
KEGG compound C16852
Also called: Ciguatoxin 4B; CTX-4B

[Properties]
  Formula: C60H84O16
  Exact mass: 1060.5759
  Mol weight: 1061.30

[Classification]
  Natural toxins > Marine biotoxins > Ciguatera fish poisoning; CFP > Cyclic polyethers

[Cross-references]
  CAS: 123676-76-6
  PubChem: 96023375
  ChEBI: 68281
  J-GLOBAL: J1.060.392G
